nicotinate dehydrogenase medium molybdopterin subunit
KEGG ortholog K20448
Symbol: ndhM
EC: 1.17.1.5

Reactions catalysed
Nicotinate + NADP+ + H2O <=> 6-Hydroxynicotinate + NADPH + H+ (R01720)

Pathways
Nicotinate and nicotinamide metabolism (map00760)
Metabolic pathways (map01100)
Microbial metabolism in diverse environments (map01120)

Functional classification
Enzymes > 1. Oxidoreductases > 1.17  Acting on CH or CH2 groups > 1.17.1  With NAD+ or NADP+ as acceptor > 1.17.1.5  nicotinate dehydrogenase

Cross-references
COG: COG1529
GO: 0050138

References
Alhapel A et al. Molecular and functional analysis of nicotinate catabolism in Eubacterium barkeri. Proc Natl Acad Sci U S A 103:12341-6 (2006) doi:10.1073/pnas.0601635103
